superpathway of megalomicin A biosynthesis

27 reactions in ModelSEED biochemistry, ordered through shared intermediates.

1. dTTP:alpha-D-glucose-1-phosphate thymidylyltransferase (rxn01675): H+ + Glucose-1-phosphate + TTP <=> PPi + dTDPglucose. EC 2.7.7.24; dG'0 0.2 +/- 0.0 kcal/mol (openTECR)
2. dTDPglucose 4,6-hydro-lyase (rxn01997): dTDPglucose => H2O + dTDP-4-oxo-6-deoxy-D-glucose. EC 4.2.1.46; dG'0 -9.4 +/- 0.8 kcal/mol (eQuilibrator)
3. R06428 (rxn04290): dTDP-4-oxo-6-deoxy-D-glucose => H2O + dTDP 1-ester with (6R)-5,6-dihydro-4-hydroxy-6-methyl-5-oxo-2H-pyran. EC 4.2.1.-
4. RXN-12943.c (rxn23266): dTDP 1-ester with (6R)-5,6-dihydro-4-hydroxy-6-methyl-5-oxo-2H-pyran <=> dTDP-3,4-dioxo-2,6-dideoxy-D-glucose. dG'0 0.0 +/- 0.0 kcal/mol (eQuilibrator)
5. unnamed reaction (rxn47370): 2-Oxoglutarate + dTDP-3-amino-2,3,6-trideoxy-D-threo-hexopyranos-4-ulose <=> L-Glutamate + dTDP-3,4-dioxo-2,6-dideoxy-D-glucose. dG'0 -6.4 +/- 0.6 kcal/mol (eQuilibrator)
6. dTDP-4-amino-4,6-dideoxy-D-glucose:2-oxoglutarate aminotransferase (rxn01999): 2-Oxoglutarate + dTDP-4-amino-4,6-dideoxy-D-glucose <=> L-Glutamate + dTDP-4-oxo-6-deoxy-D-glucose. EC 2.6.1.33; dG'0 -0.4 +/- 0.0 kcal/mol (openTECR)
7. dTDP-3-oxo-3,4,6-trideoxy-alpha-D-glucopyranose transaminase (rxn23168): 2-Oxoglutarate + dTDP-3-amino-3,4,6-trideoxy-alpha-D-glucopyranose <=> L-Glutamate + dTDP-3-oxo-3,4,6-trideoxy-alpha-D-glucopyranose. EC 2.6.1.-, 2.6.1.106; dG'0 -6.7 +/- 0.6 kcal/mol (eQuilibrator)
8. propanoyl-CoA:(2S)-methylmalonyl-CoA malonyltransferase (cyclizing) (rxn14196): 6 NADPH + 12 H+ + Propionyl-CoA + 6 Methylmalonyl-CoA => H2O + 6 NADP + 7 CoA + 6 CO2 + 6-Deoxyerythronolide B. EC 2.3.1.94
9. 6-deoxyerythronolide B monooxygenase (rxn23248): NADPH + O2 + H+ + 6-Deoxyerythronolide B => H2O + NADP + Erythronolide B. EC 1.14.13.-, 1.14.13.188
10. dTDP-L-mycarose:erythronolide-B 3-O-alpha-mycarosyltransferase (rxn03819): H+ + dTDP + 3-O-Mycarosylerythronolide B <=> dTDP-beta-L-mycarose + Erythronolide B. EC 2.4.1.-, 2.4.1.328; dG'0 4.0 +/- 0.7 kcal/mol (eQuilibrator)
11. dTDP-4-dehydro-3-methyl-2,6-dideoxy-alpha-L-galactose 4-ketoreductase (rxn23258): NADP + dTDP-beta-L-mycarose <=> NADPH + H+ + dTDP-(2S,4R,6S)-4,6-dihydroxy-2,4-dimethyloxan-3-one. EC 1.1.1.-; dG'0 2.2 +/- 0.4 kcal/mol (eQuilibrator)
12. dTDP-4-dehydro-3-C-methyl-2,6-dideoxy-alpha-L-allose 5-epimerase (rxn23265): dTDP-(2R,4R,6S)-4,6-dihydroxy-2,4-dimethyloxan-3-one <=> dTDP-(2S,4R,6S)-4,6-dihydroxy-2,4-dimethyloxan-3-one. EC 5.1.3.-; dG'0 0.0 +/- 0.0 kcal/mol (eQuilibrator)
13. propanoyl-CoA:(2S)-methylmalonyl-CoA malonyltransferase (cyclizing) (rxn14350): 6 NADPH + 12 H+ + Propionyl-CoA + 6 D-methylmalonyl-CoA => H2O + 6 NADP + 7 CoA + 6 CO2 + 6-Deoxyerythronolide B. EC 2.3.1.94
14. unnamed reaction (rxn48550): O2 + 2 H+ + 6-Deoxyerythronolide B + 2 Reduced-ferredoxins <=> H2O + Erythronolide B + 2 Oxidized-ferredoxins. EC 1.14.15.35
15. S-adenosyl-L-methionine:dTDP-3-amino-3,4,6-trideoxy-alpha-D-glucopyranose 3-N,N-dimethyltransferase (rxn23167): 2 S-Adenosyl-L-methionine + dTDP-3-amino-3,4,6-trideoxy-alpha-D-glucopyranose <=> 2 S-Adenosyl-homocysteine + 2 H+ + dTDP-alpha-D-desosamine. EC 2.1.1.234
16. dTDP-D-desosamine:3-O-mycarosylerythronolide-B 5-O-beta-D-desosaminyltransferase (rxn03820): 3-O-Mycarosylerythronolide B + dTDP-alpha-D-desosamine <=> H+ + dTDP + Erythromycin D. EC 2.4.1.278; dG'0 -4.8 +/- 0.7 kcal/mol (eQuilibrator)
17. erythromycin-D,NADPH:oxygen oxidoreductase (12-hydroxylating) (rxn39504): NADPH + O2 + H+ + Erythromycin D => H2O + NADP + Erythromycin C. EC 1.14.13.154
18. erythromycin-D,NADPH:oxygen oxidoreductase (12-hydroxylating) (rxn03811): Erythromycin C <=> Erythromycin D. EC 1.14.13.154
19. DesII (rxn23169): S-Adenosyl-L-methionine + dTDP-4-amino-4,6-dideoxy-D-glucose + Donor-H2 <=> NH3 + L-Methionine + H+ + 5'-Deoxyadenosine + Acceptor + dTDP-3-oxo-3,4,6-trideoxy-alpha-D-glucopyranose. EC 4.3.1.-, 4.3.1.30
20. dTDP-(2R,6S)-6-hydroxy-2-methyl-3-oxo-3,6-dihydro-2H-pyran-4-olate 3-ketoreductase (dTDP-4-dehydro-2,6-dideoxy-alpha-D-allose-forming) (rxn23261): dTDP-4-dehydro-2,6-dideoxy-alpha-D-allose + NAD-P-OR-NOP <=> H+ + dTDP 1-ester with (6R)-5,6-dihydro-4-hydroxy-6-methyl-5-oxo-2H-pyran + NADH-P-OR-NOP. EC 1.17.1.-
21. dTDP-(2R,6S)-6-hydroxy-2-methyl-3-oxo-3,6-dihydro-2H-pyran-4-olate 3-ketoreductase (dTDP-4-dehydro-2,6-dideoxy-alpha-D-allose-forming) (rxn37170): NADP + dTDP-4-dehydro-2,6-dideoxy-alpha-D-allose <=> NADPH + H+ + dTDP 1-ester with (6R)-5,6-dihydro-4-hydroxy-6-methyl-5-oxo-2H-pyran. EC 1.17.1.-; dG'0 2.2 +/- 0.4 kcal/mol (eQuilibrator)
22. dTDP-(2R,6S)-6-hydroxy-2-methyl-3-oxo-3,6-dihydro-2H-pyran-4-olate 3-ketoreductase (dTDP-4-dehydro-2,6-dideoxy-alpha-D-allose-forming) (rxn37171): NAD + dTDP-4-dehydro-2,6-dideoxy-alpha-D-allose <=> NADH + H+ + dTDP 1-ester with (6R)-5,6-dihydro-4-hydroxy-6-methyl-5-oxo-2H-pyran. EC 1.17.1.-; dG'0 2.2 +/- 0.4 kcal/mol (eQuilibrator)
23. dTDP-4-dehydro-2,6-dideoxy-alpha-D-allose 3-C-methyltransferase (rxn23264): S-Adenosyl-L-methionine + dTDP-4-dehydro-2,6-dideoxy-alpha-D-allose <=> S-Adenosyl-homocysteine + H+ + dTDP-(2R,4R,6S)-4,6-dihydroxy-2,4-dimethyloxan-3-one. EC 2.1.1.-
24. MegDV (rxn40903): NADP + dTDP-L-megosamine <=> NADPH + H+ + dTDP-3-N,N-dimethylamino-4-oxo-2,3,6-trideoxy-alpha-L-glucose. dG'0 1.6 +/- 0.4 kcal/mol (eQuilibrator)
25. unnamed reaction (rxn44926): dTDP-3-N,N-dimethylamino-4-oxo-2,3,6-trideoxy-alpha-D-glucose <=> dTDP-3-N,N-dimethylamino-4-oxo-2,3,6-trideoxy-alpha-L-glucose. dG'0 0.0 +/- 0.0 kcal/mol (eQuilibrator)
26. dTDP-3-amino-4-oxo-2,3,6-trideoxy-alpha-D-glucose methyltransferase (rxn44903): 2 S-Adenosyl-L-methionine + dTDP-3-amino-2,3,6-trideoxy-D-threo-hexopyranos-4-ulose <=> 2 S-Adenosyl-homocysteine + 2 H+ + dTDP-3-N,N-dimethylamino-4-oxo-2,3,6-trideoxy-alpha-D-glucose
27. R06506 (rxn04367): Erythromycin C + dTDP-L-megosamine <=> H+ + dTDP + Megalomicin A. dG'0 -2.6 +/- 0.7 kcal/mol (eQuilibrator)

Classes: Macrolide Antibiotic Biosynthesis; Antibiotic Biosynthesis; Secondary Metabolite Biosynthesis

Contains: dTDP-D-desosamine biosynthesis; dTDP-L-megosamine biosynthesis; dTDP-L-mycarose biosynthesis; dTDP-L-rhamnose biosynthesis; erythromycin D biosynthesis; megalomicin A biosynthesis